One subsystem of Human-GEM, a genome-scale metabolic model of Homo sapiens: 18 reactions and 7 genes.

reaction | equation | compartment | EC | gene rule | PMID
Delta(3)-Delta(2)-enoyl-CoA isomerase ((2E)-decenoyl-CoA) | (2E)-decenoyl-CoA ⇌ trans-3-decenoyl-CoA | peroxisome | 5.3.3.8 | ECI2 or EHHADH | -
long-chain-acyl-CoA dehydrogenase (linoleoyl-CoA) | FAD + linoleoyl-CoA ⇌ FADH2 + trans,cis,cis-2,9,12-octadecatrienoyl-CoA | peroxisome | 1.3.8.8, 1.3.3.6 | ACOX3 or ACOX1 | 10407780, 11356167, 8973539
enoyl-CoA hydratase (trans,cis,cis-2,9,12-octadecatrienoyl-CoA) | H2O + trans,cis,cis-2,9,12-octadecatrienoyl-CoA → (3S)-3-hydroxylinoleoyl-CoA | peroxisome | 4.2.1.17 | HSD17B4 or EHHADH | 9920399, 10407780, 7923814, 9568246
3-hydroxyacyl-CoA dehydrogenase ((3S)-3-hydroxylinoleoyl-CoA) | (3S)-3-hydroxylinoleoyl-CoA + NAD+ → 3-oxolinoleoyl-CoA + H+ + NADH | peroxisome | 1.1.1.35, 1.1.1.211 | HSD17B4 or EHHADH | 7846063
acetyl-CoA C-acyltransferase (3-oxolinoleoyl-CoA) | 3-oxolinoleoyl-CoA + CoA → acetyl-CoA + cis,cis-palmito-7,10-dienoyl-CoA | peroxisome | 2.3.1.16 | ACAA1 or SCP2 | 10407780, 9920399, 7923814, 9568246
long-chain-acyl-CoA dehydrogenase (cis,cis-palmito-7,10-dienoyl-CoA) | cis,cis-palmito-7,10-dienoyl-CoA + FAD ⇌ FADH2 + trans,cis,cis-2,7,10-hexadecatrienoyl-CoA | peroxisome | 1.3.8.8, 1.3.3.6 | ACOX3 or ACOX1 | 10407780, 11356167, 8973539
enoyl-CoA hydratase (trans,cis,cis-2,7,10-hexadecatrienoyl-CoA) | H2O + trans,cis,cis-2,7,10-hexadecatrienoyl-CoA → (3S)-3-hydroxy-cis,cis-palmito-7,10-dienoyl-CoA | peroxisome | 4.2.1.17 | HSD17B4 or EHHADH | 9920399, 9568246, 7923814, 10407780, 7775433
3-hydroxyacyl-CoA dehydrogenase ((3S)-3-hydroxy-cis,cis-palmito-7,10-dienoyl-CoA) | (3S)-3-hydroxy-cis,cis-palmito-7,10-dienoyl-CoA + NAD+ → 3-oxo-cis,cis-7,10-hexadecadienoyl-CoA + H+ + NADH | peroxisome | 1.1.1.35, 1.1.1.211 | HSD17B4 or EHHADH | 10407780, 7775433
acetyl-CoA C-acyltransferase (3-oxo-cis,cis-7,10-hexadecadienoyl-CoA) | 3-oxo-cis,cis-7,10-hexadecadienoyl-CoA + CoA → acetyl-CoA + (5Z,8Z)-tetradecadienoyl-CoA | peroxisome | 2.3.1.16 | ACAA1 or SCP2 | 10407780, 9568246, 7923814, 9920399, 7775433
long-chain-acyl-CoA dehydrogenase (cis,cis-myristo-5,8-dienoyl-CoA) | (5Z,8Z)-tetradecadienoyl-CoA + FAD ⇌ FADH2 + trans-2-cis,cis-5,8-tetradecatrienoyl-CoA | peroxisome | 1.3.8.8, 1.3.3.6 | ACOX3 or ACOX1 | 10407780, 11356167, 8973539
enoyl-CoA hydratase (trans-2-cis,cis-5,8-tetradecatrienoyl-CoA) | H2O + trans-2-cis,cis-5,8-tetradecatrienoyl-CoA → 3(S)-hydroxy-(5Z,8Z)-tetradecadienoyl-CoA | peroxisome | 4.2.1.17 | HSD17B4 or EHHADH | 9920399, 10407780, 7923814, 9568246
3-hydroxyacyl-CoA dehydrogenase (3(S)-hydroxy-(5Z,8Z)-tetradecadienoyl-CoA) | 3(S)-hydroxy-(5Z,8Z)-tetradecadienoyl-CoA + NAD+ → 3-oxo-cis,cis-5,8-tetradecadienoyl-CoA + H+ + NADH | peroxisome | 1.1.1.35, 1.1.1.211 | HSD17B4 or EHHADH | 11451959
acetyl-CoA C-acyltransferase (3-oxo-cis,cis-5,8-tetradecadienoyl-CoA) | 3-oxo-cis,cis-5,8-tetradecadienoyl-CoA + CoA → acetyl-CoA + cis,cis-3,6-dodecadienoyl-CoA | peroxisome | 2.3.1.16 | ACAA1 or SCP2 | 10407780, 9920399, 7923814, 9568246
cis,cis-3,6-Dodecadienoyl-CoA delta3-cis-delta2-trans-isomerase | cis,cis-3,6-dodecadienoyl-CoA → trans,cis-lauro-2,6-dienoyl-CoA | peroxisome | 5.3.3.8 | ECI2 or EHHADH | 10407780
enoyl-CoA hydratase (trans,cis-lauro-2,6-dienoyl-CoA) | H2O + trans,cis-lauro-2,6-dienoyl-CoA → (3S)-3-hydroxydodec-cis-6-enoyl-CoA | peroxisome | 4.2.1.17 | HSD17B4 or EHHADH | 9920399, 10407780, 7923814, 9568246
3-hydroxyacyl-CoA dehydrogenase ((3S)-3-hydroxydodec-cis-6-enoyl-CoA) | (3S)-3-hydroxydodec-cis-6-enoyl-CoA + NAD+ → 3-oxolaur-6-cis-enoyl-CoA + H+ + NADH | peroxisome | 1.1.1.35, 1.1.1.211 | HSD17B4 or EHHADH | -
acetyl-CoA C-acyltransferase (3-oxolaur-6-cis-enoyl-CoA) | 3-oxolaur-6-cis-enoyl-CoA + CoA → 4-cis-decenoyl-CoA + acetyl-CoA | peroxisome | 2.3.1.16 | ACAA1 or SCP2 | 7923814, 9920399, 10407780, 9568246
acyl-CoA oxidase (4-cis-decenoyl-CoA) | 4-cis-decenoyl-CoA + FAD → FADH2 + 2-trans-4-cis-decadienoyl-CoA | peroxisome | 1.3.3.6 | ACOX3 or ACOX1 | 8973539, 10407780, 11356167, 18536048, 17458872

Genes: HSD17B4, EHHADH, ACAA1, SCP2, ECI2, ACOX3, ACOX1

Subsystem: Beta oxidation of di-unsaturated fatty acids (n-6) (peroxisomal)